Complex: Ppara-Sirt1 complex
Organism: Mus musculus
Source: CORUM 5.0

Subunits:
1. Ppara
2. Sirt1